Caption: Proposed hypericin biosynthetic pathway based on our metabolomics, transcriptomics and functional annotation (given in Table S6). Compounds positively correlated with the presence of dark glands are highlighted by a pink background and accompanied by numbers in bold as given in Table . Enzymes shown in bold were suggested by previous literature. The numbering of the carbon skeleton according to Gill and Giménez () and used throughout the text is given in the structural formula of atrochrysone. Pictured masses represent calculated exact masses.
Paper: Discovery of key regulators of dark gland development and hypericin biosynthesis in St. John's Wort (Hypericum perforatum). Paride Rizzo, et al. Plant Biotechnol J. 2019 Dec;17(12):2299-2312. PMC6835128, F7
Pathway figure: Proposed hypericin biosynthetic pathway based on our metabolomics, transcriptomics and functional annotation (given in Table S6)
